# TRIM63 (tripartite motif containing 63)

Organism: Homo sapiens
Source: UbiBrowser, known E3 ligase substrates

E3 family: RING

Substrates (18):
- DES (desmin): MuRF1, MuRF2 and MuRF3 partner with UBE2W to ubiquitylate His-Titin (A168-A170) (Fig. 4A), His-SUMO-MYLPF (Fig. 4B) and Desmin (Fig. 4C), demonstrating them to be direct substrates of all MuRF E3 ligases. MuRF1 can cause mono-ubiquitylation, K48- and K63-linked polyubiquitin chains in a UBE2 dependent manner.; PMID 38283190
- MYL11 (myosin light chain 11): PMID 22199232
- TNNI3 (troponin I3, cardiac type): In vitro, MuRF1 functioned as a ubiquitin ligase to catalyze ubiquitylation of troponin I through a RING finger-dependent mechanism; PMID 15601779
- MYBPC2 (myosin binding protein C2): PMID 17314137
- MYL1 (myosin light chain 1): PMID 22199232
- CKM (creatine kinase, M-type): PMID 18222470
- MYBPC3 (myosin binding protein C3): PMID 19506036
- HIBADH (3-hydroxyisobutyrate dehydrogenase): PMID 22199232
- TNNI1 (troponin I1, slow skeletal type): PMID 19240029
- MYL2 (myosin light chain 2): PMID 22199232
- THRA (thyroid hormone receptor alpha): MuRF1 mono-ubiquitinates TRalpha to inhibit T3-induced cardiac hypertrophy in vivo.; PMID 26862156
- ATP5F1B (ATP synthase F1 subunit beta): PMID 23695782
- TTN (titin): MuRF1, MuRF2 and MuRF3 partner with UBE2W to ubiquitylate His-Titin (A168-A170) (Fig. 4A), His-SUMO-MYLPF (Fig. 4B) and Desmin (Fig. 4C), demonstrating them to be direct substrates of all MuRF E3 ligases. MuRF1 can cause mono-ubiquitylation, K48- and K63-linked polyubiquitin chains in a UBE2 dependent manner.; PMID 38283190
- TNNC1 (troponin C1, slow skeletal and cardiac type): PMID 15601779
- GMEB1 (glucocorticoid modulatory element binding protein 1): PMID 22199232
- PSMD4 (proteasome 26S subunit ubiquitin receptor, non-ATPase 4): Furthermore, if the S5a UIM domains were fused to GST, the protein was rapidly ubiquitinated by MuRF1 and CHIP; PMID 19240029
- NFKBIA (NFKB inhibitor alpha): PMID 23535871
- ACTA1 (actin alpha 1, skeletal muscle): Muscle actin is polyubiquitinylated in vitro and in vivo and targeted for breakdown by the E3 ligase MuRF1.; PMID 21764995
